albicanol
Ctenopharyngodon idella, Comparative Toxicogenomics Database, MeSH C438910

Albicanol results in increased expression of mRNA:
- CXCL8A, HAMP, IKBKB, IL1B, LCN15, NFKBIAA, TNFA, TNFB (PMID 37196524)
- BCL2B, CASP9 (PMID 34856373)
- CCNE1, PAK1 (PMID 35143987)

Albicanol results in increased expression of protein:
- BAX, BCL2B, TNFRSFA (PMID 34856373)
- CCNE1, H2AX, TP53 (PMID 35143987)
- MLKL, RIPK1, RIPK3 (PMID 37196524)

Albicanol results in decreased expression of mRNA:
- C3A.1, CASP8, RIPK1L (PMID 37196524)
- CYCS, TNFRSFA (PMID 34856373)
- CCNDBP1 (PMID 35143987)

Albicanol results in decreased expression of protein:
- CASP3A, CASP9 (PMID 34856373)
- BCL2 (PMID 37196524)
- CDK4 (PMID 35143987)

Albicanol results in decreased cleavage of protein:
- CASP3 (PMID 37196524)

Albicanol results in increased cleavage of protein:
- CASP9 (PMID 37196524)

Interactions in context:
- albicanol inhibits the reaction [profenofos results in increased expression of and results in decreased phosphorylation of AKT1 protein] (PMID 34856373)
- albicanol inhibits the reaction [profenofos results in increased expression of BAX mRNA] (PMID 34856373, 37196524)
- albicanol inhibits the reaction [profenofos results in increased expression of BAX protein] (PMID 34856373, 37196524)
- albicanol inhibits the reaction [profenofos results in decreased expression of BCL2 protein] (PMID 37196524)
- albicanol inhibits the reaction [profenofos results in decreased expression of BCL2B mRNA] (PMID 37196524)
- albicanol inhibits the reaction [profenofos results in increased expression of BCL2B mRNA] (PMID 34856373)
- albicanol inhibits the reaction [profenofos results in increased expression of BCL2B protein] (PMID 34856373)
- albicanol inhibits the reaction [profenofos results in decreased expression of C3A.1 mRNA] (PMID 37196524)
- albicanol inhibits the reaction [profenofos results in increased cleavage of CASP3 protein] (PMID 37196524)
- albicanol inhibits the reaction [profenofos results in increased expression of CASP3A mRNA] (PMID 34856373, 37196524)
- albicanol inhibits the reaction [profenofos results in increased expression of CASP3A protein] (PMID 34856373)
- albicanol inhibits the reaction [profenofos results in decreased expression of CASP8 mRNA] (PMID 37196524)
- albicanol inhibits the reaction [profenofos results in increased expression of CASP8 mRNA] (PMID 34856373)
- albicanol inhibits the reaction [profenofos results in increased expression of CASP8 protein] (PMID 34856373)
- albicanol inhibits the reaction [profenofos results in increased cleavage of CASP9 protein] (PMID 37196524)
- albicanol inhibits the reaction [profenofos results in increased expression of CASP9 mRNA] (PMID 34856373, 37196524)
- albicanol inhibits the reaction [profenofos results in increased expression of CASP9 protein] (PMID 34856373)
- albicanol inhibits the reaction [profenofos results in decreased expression of CAT protein] (PMID 35143987)
- albicanol inhibits the reaction [profenofos results in decreased expression of CCNDBP1 mRNA] (PMID 35143987)
- albicanol inhibits the reaction [profenofos results in decreased expression of CCNE1 mRNA] (PMID 35143987)
- albicanol inhibits the reaction [profenofos results in decreased expression of CCNE1 protein] (PMID 35143987)
- albicanol inhibits the reaction [profenofos results in decreased expression of CDK2 mRNA] (PMID 35143987)
- albicanol inhibits the reaction [profenofos results in decreased expression of CDK4 mRNA] (PMID 35143987)
- albicanol inhibits the reaction [profenofos results in decreased expression of CDK4 protein] (PMID 35143987)
- albicanol inhibits the reaction [profenofos results in increased expression of CHUK protein] (PMID 37196524)
- albicanol inhibits the reaction [profenofos results in increased secretion of CXCL8 protein] (PMID 37196524)
- albicanol inhibits the reaction [profenofos results in increased expression of CXCL8A mRNA] (PMID 37196524)
- albicanol inhibits the reaction [profenofos results in increased expression of CYCS mRNA] (PMID 34856373)
- albicanol inhibits the reaction [profenofos results in increased expression of H2AX protein] (PMID 35143987)
- albicanol inhibits the reaction [profenofos results in increased expression of HAMP mRNA] (PMID 37196524)
- albicanol inhibits the reaction [profenofos results in increased expression of IFNG1 mRNA] (PMID 37196524)
- albicanol inhibits the reaction [profenofos results in increased expression of IKBKB mRNA] (PMID 37196524)
- albicanol inhibits the reaction [profenofos results in increased expression of IL1B mRNA] (PMID 37196524)
- albicanol inhibits the reaction [profenofos results in increased secretion of IL1B protein] (PMID 37196524)
- albicanol inhibits the reaction [profenofos results in increased expression of LCN15 mRNA] (PMID 37196524)
- albicanol inhibits the reaction [profenofos results in increased expression of MLKL protein] (PMID 37196524)
- albicanol inhibits the reaction [profenofos results in increased expression of NFKBIAA mRNA] (PMID 37196524)
- albicanol inhibits the reaction [profenofos results in increased expression of PAK1 mRNA] (PMID 35143987)
- albicanol inhibits the reaction [profenofos results in increased expression of PAK2A mRNA] (PMID 34856373)
- albicanol inhibits the reaction [profenofos results in increased expression of PIK3C3 mRNA] (PMID 34856373)
- albicanol inhibits the reaction [profenofos results in increased expression of PTEN protein] (PMID 34856373)
- albicanol inhibits the reaction [profenofos results in increased expression of PTENB mRNA] (PMID 34856373)
- albicanol inhibits the reaction [profenofos results in increased expression of RIPK1 protein] (PMID 37196524)
- albicanol inhibits the reaction [profenofos results in increased expression of RIPK1L mRNA] (PMID 37196524)
- albicanol inhibits the reaction [profenofos results in increased expression of RIPK3 protein] (PMID 37196524)
- albicanol inhibits the reaction [profenofos results in decreased expression of SCAPER mRNA] (PMID 35143987)
- albicanol inhibits the reaction [profenofos results in increased secretion of TNF protein] (PMID 37196524)
- albicanol inhibits the reaction [profenofos results in increased expression of TNFA mRNA] (PMID 37196524)
- albicanol inhibits the reaction [profenofos results in increased expression of TNFB mRNA] (PMID 37196524)
- albicanol inhibits the reaction [profenofos results in increased expression of TNFRSFA mRNA] (PMID 34856373, 37196524)
- albicanol inhibits the reaction [profenofos results in increased expression of TNFRSFA protein] (PMID 34856373)
- albicanol inhibits the reaction [profenofos results in increased expression of TP53 protein] (PMID 35143987)

Effects on cell and tissue processes:
- albicanol inhibits the reaction [profenofos results in increased apoptotic process], in Hepatocytes, Cell Line (PMID 34856373)
- albicanol inhibits the reaction [[profenofos affects cellular calcium ion homeostasis] which results in increased abundance of Calcium], in Hepatocytes, Cell Line (PMID 37196524)
- albicanol inhibits the reaction [profenofos results in decreased cellular metabolic process], in Hepatocytes, Cell Line (PMID 34856373)
- albicanol inhibits the reaction [[profenofos results in increased detection of oxidative stress] which results in increased abundance of Malondialdehyde], in Hepatocytes, Cell Line (PMID 35143987)
- albicanol inhibits the reaction [profenofos results in increased DNA catabolic process, endonucleolytic], in Hepatocytes, Cell Line (PMID 35143987)
- albicanol inhibits the reaction [[profenofos results in increased DNA catabolic process, endonucleolytic] which results in increased abundance of 8-Hydroxy-2'-Deoxyguanosine], in Hepatocytes, Cell Line (PMID 35143987)
- albicanol results in increased DNA catabolic process, endonucleolytic, in Hepatocytes, Cell Line (PMID 35143987)
- albicanol affects mitotic cell cycle process, in Hepatocytes, Cell Line (PMID 35143987)
- [albicanol affects mitotic cell cycle process] which results in decreased mitotic S phase, in Hepatocytes, Cell Line (PMID 35143987)
- [albicanol affects mitotic cell cycle process] which results in increased mitotic G2 phase, in Hepatocytes, Cell Line (PMID 35143987)
- albicanol inhibits the reaction [[profenofos affects mitotic cell cycle process] which results in decreased mitotic G2 phase], in Hepatocytes, Cell Line (PMID 35143987)
- albicanol inhibits the reaction [[profenofos affects mitotic cell cycle process] which results in increased mitotic G1 phase], in Hepatocytes, Cell Line (PMID 35143987)
- albicanol promotes the reaction [[profenofos affects mitotic cell cycle process] which results in decreased mitotic S phase], in Hepatocytes, Cell Line (PMID 35143987)
- albicanol inhibits the reaction [profenofos results in increased necrotic cell death], in Hepatocytes, Cell Line (PMID 37196524)
- albicanol inhibits the reaction [profenofos affects regulation of mitochondrial membrane potential], in Hepatocytes, Cell Line, Mitochondria (PMID 37196524)
